Mechanisms and Therapeutic Strategies Targeting Muscle Aging and Sarcopenia
Mechanisms Underlying Muscle-Related Diseases and Aging: Insights into Pathophysiology and Therapeutic Strategies. Jialin Fan, et al. Muscles. 2025 Sep;4(3). PMC12371960, F3

Mechanisms and Therapeutic Strategies Targeting Muscle Aging and Sarcopenia. Abbreviation: AMPK: AMP Activated Protein Kinase, ATP: Adenosine Triphosphate, CCL2: C-C Motif Chemokine Ligand 2, CCN2: Cellular Communication Network Factor 2, CHCHD10: Coiled-Coil-Helix-Coiled-Coil-Helix Domain Containing 10, CISD2: CDGSH Iron Sulfur Domain 2, DAMP: Damage Associated Molecular Pattern, HMB: β-hydroxy β-methyl butyrate, HSP70: Heat Shock Protein 70, IGF: Insulin Like Growth Factor, IL-6: Interleukin 6, IL-10: Interleukin 10, MAPK: Mitogen Activated Protein Kinase, MMPs: Matrix Metalloproteinases, miR-206: MicroRNA 206, miR-34a: MicroRNA 34a, mTOR: Mechanistic Target of Rapamycin, NFATc1: Nuclear Factor Of Activated T Cells, Cytoplasmic 1, Notch: Notch Signaling Pathway, NRF1/2: Nuclear Factor Erythroid 1/2 Related Factor 2, PGC1α: Peroxisome Proliferator Activated Receptor Gamma Coactivator 1 Alpha, PINK1: PTEN Induced Putative Kinase 1, ROS: Reactive Oxygen Species, SIRT1: Sirtuin 1, Smad: SMAD Family of Signal Transducers, SOCS3: Suppressor of Cytokine Signaling 3, TGFβ: Transforming Growth Factor Beta, TNF-α: Tumor Necrosis Factor Alpha, TrkB: Tropomyosin Receptor Kinase B, WISP1: WNT1 Inducible Signaling Pathway Protein 1, Wnt: Wingless Integrated Signaling Pathway, 4EBP1: Eukaryotic Translation Initiation Factor 4E-Binding Protein 1. This integrative diagram summarizes the key pathological mechanisms driving muscle aging and sarcopenia, along with corresponding therapeutic interventions. Core drivers include mitochondrial dysfunction, neuromuscular junction (NMJ) deterioration, muscle stem cell (MuSC) exhaustion, and chronic low-grade inflammation (“inflammaging”). Mitochondrial dysfunction leads to excessive ROS production, which damages both NMJs and MuSCs. At the NMJ, oxidative stress and reduced neural input contribute to synaptic degradation and transmission deficits. In MuSCs, disrupted mitochondrial function and aberrant signaling from factors like TGF-β and miR-34a impair self-renewal and regenerative capacity. Inflammaging, mediated by cytokines such as IL-6 and TNF-α, further exacerbates muscle degeneration. Central metabolic regulators—including PGC-1α, AMPK, and SIRT1—play essential roles in maintaining mitochondrial health and cellular energy homeostasis, while NRF1/2 orchestrate antioxidant defenses. Multiple therapeutic interventions target these pathways. Exercise, resveratrol, and nobiletin enhance mitochondrial biogenesis and suppress chronic inflammation. Dietary restriction improves mitochondrial efficiency and dampens systemic inflammatory signaling. Rapamycin mitigates age-related muscle loss by inhibiting mTOR signaling and promoting autophagy. Berberine activates AMPK, reduces oxidative stress, and enhances metabolic function. In addition, β-hydroxy β-methyl butyrate (HMB) supports muscle protein synthesis and reduces proteolysis. Urolithin A promotes mitophagy and improves mitochondrial quality control; and nicotinamide riboside boosts mitochondrial metabolism and supports SIRT1 activity [140,141,142,143,144,145,146,147,148,149,150,151,152,153,154,155,156,157,158,159,160,161,162,163,164,165,166,167,168,169,170,171,172,173,174,175,176,177,178,179]. Collectively, these interconnected mechanisms and interventions offer promising strategies to preserve muscle integrity and counteract sarcopenia

Candidate Homo sapiens genes, from OCR of the figure and alias matching: SIRT1, MTOR, IGF1, CCN2, CCND1, CCL2, TNF, NRF1, CISD2, CHCHD10, NFATC1
Candidate Mus musculus genes, from OCR of the figure and alias matching: Sirt1, Mtor, Igf1, Ccn2, Ccnd1, Ccl2, Tnf, Nrf1, Cisd2, Chchd10, Mt2, nr, Nfatc1
